pendimethalin
Danio rerio, Comparative Toxicogenomics Database, MeSH C030856

Pendimethalin results in increased expression of mRNA:
- casp3a, casp9, foxo1a, gata4, myh7, nkx2-5, nppa, tbx5a (PMID 34280841)
- mt-co1 (PMID 34813896)

Pendimethalin results in decreased expression of mRNA:
- cox5aa, sod2 (PMID 34813896)
- ctnnb1, lef1 (PMID 34280841)

Interactions in context:
- pendimethalin inhibits the reaction [[6-fluorotestosterone co-treated with Norgestrel] binds to and results in increased activity of AR protein] (PMID 33049310)
- pendimethalin binds to and results in increased activity of ESR1 protein (PMID 33049310)
- pendimethalin binds to and results in increased activity of ESR2B protein (PMID 33049310)

Effects on cell and tissue processes:
- pendimethalin results in increased apoptotic process, in Embryo, Nonmammalian (PMID 34280841)
- pendimethalin results in increased detection of oxidative stress, in Embryo, Nonmammalian (PMID 34280841)
- [pendimethalin results in increased detection of oxidative stress] which results in increased abundance of Malondialdehyde, in Embryo, Nonmammalian (PMID 34280841)
- [pendimethalin results in increased detection of oxidative stress] which results in increased abundance of Reactive Oxygen Species, in Embryo, Nonmammalian (PMID 34280841)
- pendimethalin affects embryo development, in Embryo, Nonmammalian, Spine (PMID 34813896)
- pendimethalin affects embryo development, in Embryo, Nonmammalian, Tail (PMID 34813896)
- [pendimethalin affects embryo development] which affects heart development, in Embryo, Nonmammalian, Heart (PMID 34813896)
- [pendimethalin affects embryo development] which affects vitellogenesis, in Embryo, Nonmammalian, Yolk Sac (PMID 34813896)
- pendimethalin results in decreased embryo development, in Embryo, Nonmammalian (PMID 34280841)
- pendimethalin affects embryonic body morphogenesis, in Embryo, Nonmammalian (PMID 34280841)
- [pendimethalin affects embryonic body morphogenesis] which affects heart development, in Embryo, Nonmammalian, Heart (PMID 34280841)
- 2-amino-4-(3,4-(methylenedioxy)benzylamino)-6-(3-methoxyphenyl)pyrimidine affects the reaction [[pendimethalin affects embryonic organ development] which affects heart development], in Embryo, Nonmammalian, Heart (PMID 34280841)
- pendimethalin affects embryonic organ development, in Embryo, Nonmammalian, Yolk Sac (PMID 34280841)
- pendimethalin affects embryonic organ development, in Embryo, Nonmammalian, Spine (PMID 34280841)
- pendimethalin affects embryonic organ development, in Embryo, Nonmammalian, Heart (PMID 34280841)
- [pendimethalin affects embryonic organ development] which affects heart development, in Embryo, Nonmammalian, Heart (PMID 34280841)
- [pendimethalin affects embryonic organ development] which affects nutrient reservoir activity, in Embryo, Nonmammalian, Yolk Sac (PMID 34280841)
- pendimethalin results in decreased locomotion involved in locomotory behavior, in Embryo, Nonmammalian (PMID 34813896)
- pendimethalin affects regulation of heart rate, in Embryo, Nonmammalian (PMID 34280841)
- pendimethalin results in decreased superoxide dismutase activity, in Embryo, Nonmammalian (PMID 34280841)
